# IV3Gala-nLc4-Cer
KEGG glycan G00051
Also called: (Gal)3 (Glc)1 (GlcNAc)1 (Cer)1

## Properties
* Mass: 851.8 (Cer)
* Composition: (Gal)3 (Glc)1 (GlcNAc)1 (Cer)1

## Reactions
* UDP-D-galactose + Paragloboside <=> UDP + IV3Gala-nLc4-Cer (R05978, EC 2.4.1.87)
* GDP-L-fucose + IV3Gala-nLc4-Cer <=> GDP + Type II B antigen (R06027, EC 2.4.1.-)

## Pathways
* Glycosphingolipid biosynthesis - lacto and neolacto series (map00601)
* Metabolic pathways (map01100)

## Classification
* Lipids > SP  Sphingolipids > SP05 Neutral glycosphingolipids > SP0505 Galbeta1-4GlcNAcbeta1-3Galbeta1-4Glc- (Neolacto series)

## Cross-references
* CCSD:  733 734 735 8601 8763 13993 14430 14481 14508 16342 16351
* 16396 16864 16883 17336 21059 21066 21102 21275 21362 21484
* 21624 22114 23034 24124 24651 25292 25819 29401 32885 33035
* 35953 35960 37843 38029 38372 40565 44614 46805 50334
* GlycomeDB: 1831
* JCGGDB: JCGG-STR008940
